Schematic model illustrating an effect of PEA on CORT-induced depression-like mice model
2-Phenylethylamine (PEA) Ameliorates Corticosterone-Induced Depression-Like Phenotype via the BDNF/TrkB/CREB Signaling Pathway. Young-Ju Lee, et al. Int J Mol Sci. 2020 Dec;21(23):9103. PMC7729630, Figure 5

A schematic model illustrating an effect of PEA on CORT-induced depression-like mice model. PEA activates BDNF/Trk-B signaling, leading to the upregulation of excitatory synaptic function in CORT-induced mice. Activation of BDNF/Trk-B signaling rescues abnormal synaptic architecture and behaviors in CORT-induced depression-like mice.

Automatic matches of the figure's words to Homo sapiens gene names (unchecked): TAAR1, CORT, BDNF, SYP
